Effect of DFX on Mtb-infected macrophages
Desferrioxamine Supports Metabolic Function in Primary Human Macrophages Infected With Mycobacterium tuberculosis. James Joseph Phelan, et al. Front Immunol. 2020;11:836. PMC7237728, FIGURE 7

The effect of DFX on Mtb-infected macrophages. DFX supports immune function by enhancing transcript and protein levels of IL1β and TNFα in hMDMs infected with Mtb. DFX enhanced glycolytic metabolism in hAMs and hMDMs infected with Mtb. Moreover, DFX differentially affects alternative metabolic pathways, decreasing pentose phosphate pathway activity and fatty acid oxidation. DFX modulates its effect in Mtb-infected human macrophages through the stabilization of HIF1α. Image produced with the aid of Servier Medical Art software (see copyright license at https://smart.servier.com).

Possible Homo sapiens genes, matched automatically to the figure's text: GAPDH, PFKFB3, HIF1A
